Reactions recorded in ECMDB (Escherichia coli K-12 MG1655)

Adenosine triphosphate + Water + Aerobactin => ADP + Aerobactin + Hydrogen ion + Phosphate (PMID 21988831); enzyme: b0153 and b0151 and b0152
Adenosine triphosphate + Water + Fe(III)hydroxamate => ADP + Fe(III)hydroxamate + Hydrogen ion + Phosphate (PMID 21988831); enzyme: b0153 and b0151 and b0152
Adenosine triphosphate + Water + Ferrichrome => ADP + Ferrichrome + Hydrogen ion + Phosphate (PMID 21988831); enzyme: b0153 and b0151 and b0152
Adenosine triphosphate + Water + Ferroxamine => ADP + Ferroxamine + Hydrogen ion + Phosphate (PMID 21988831); enzyme: b0153 and b0151 and b0152
Adenosine triphosphate + Water + Ferric coprogen => ADP + Ferric coprogen + Hydrogen ion + Phosphate (PMID 21988831); enzyme: b0153 and b0151 and b0152
Adenosine triphosphate + Water + L-Methionine => ADP + Hydrogen ion + L-Methionine + Phosphate (PMID 21988831); enzyme: b0198 and b0199 and b0197
Adenosine triphosphate + Water + D-Methionine => ADP + Hydrogen ion + D-Methionine + Phosphate (PMID 21988831); enzyme: b0198 and b0199 and b0197
+ DNA <=> 1.0 dATP + DNA <=> Pyrophosphate; enzyme: beta sliding clamp
dATP + DNA <=> Pyrophosphate; enzyme: beta sliding clamp
+ DNA <=> 1.0 dATP + DNA <=> Pyrophosphate; enzyme: dna polymerase iii subunit gamma/tau
Phosphate <=> Glucose 1-phosphate; enzyme: alpha-1,4 glucan phosphorylase
 <=> Starch 1.0 1,4-alpha-D-glucan <=> Starch; enzyme: 1,4-alpha-glucan branching enzyme glgb
1,4-alpha-D-glucan <=> Starch; enzyme: 1,4-alpha-glucan branching enzyme glgb
NADH + Ubiquinone-1 <=> NAD + Ubiquinol-8; enzyme: nadh-quinone oxidoreductase subunit a 2
Chorismate <=> Prephenate; enzyme: bifunctional chorismate mutase/prephenate dehydratase
Chorismate <=> Prephenate; enzyme: bifunctional chorismate mutase/prephenate dehydratase
dATP + DNA <=> Pyrophosphate; enzyme: glycine--trna ligase beta subunit
1,4-alpha-D-glucan <=> Starch; enzyme: l-asparaginase i
Trehalose + Water <=> 2 D-Glucose; enzyme: l-serine dehydratase
+ DNA <=> 1.0 dATP + DNA <=> Pyrophosphate; enzyme: valine--trna ligase
Water <=> Ammonia; enzyme: tada atpase
Water <=> Ammonia; enzyme: pyruvate kinase
Coenzyme A + 2 flavodoxin semi oxidized + Pyruvic acid <=> Acetyl-CoA + Carbon dioxide + 2 Flavodoxin reduced + Hydrogen ion (PMID 21988831); enzyme: b0684 and b1378
Coenzyme A + 2 flavodoxin semi oxidized + Pyruvic acid <=> Acetyl-CoA + Carbon dioxide + 2 Flavodoxin reduced + Hydrogen ion (PMID 21988831); enzyme: b2895 and b1378
Cytidine triphosphate + 2 Flavodoxin reduced + 2 Hydrogen ion => dCTP + 2 flavodoxin semi oxidized + Water (PMID 21988831); enzyme: b0684 and b3924 and b4238 and b4237
Adenosine triphosphate + 2 Flavodoxin reduced + 2 Hydrogen ion => dATP + 2 flavodoxin semi oxidized + Water (PMID 21988831); enzyme: b0684 and b3924 and b4238 and b4237
2 Flavodoxin reduced + Guanosine triphosphate + 2 Hydrogen ion => dGTP + 2 flavodoxin semi oxidized + Water (PMID 21988831); enzyme: b0684 and b3924 and b4238 and b4237
2 Flavodoxin reduced + 2 Hydrogen ion + Uridine triphosphate => Deoxyuridine triphosphate + 2 flavodoxin semi oxidized + Water (PMID 21988831); enzyme: b0684 and b3924 and b4238 and b4237
Cytidine triphosphate + 2 Flavodoxin reduced + 2 Hydrogen ion => dCTP + 2 flavodoxin semi oxidized + Water (PMID 21988831); enzyme: b2895 and b3924 and b4238 and b4237
Adenosine triphosphate + 2 Flavodoxin reduced + 2 Hydrogen ion => dATP + 2 flavodoxin semi oxidized + Water (PMID 21988831); enzyme: b2895 and b3924 and b4238 and b4237
2 Flavodoxin reduced + Guanosine triphosphate + 2 Hydrogen ion => dGTP + 2 flavodoxin semi oxidized + Water (PMID 21988831); enzyme: b2895 and b3924 and b4238 and b4237
2 Flavodoxin reduced + 2 Hydrogen ion + Uridine triphosphate => Deoxyuridine triphosphate + 2 flavodoxin semi oxidized + Water (PMID 21988831); enzyme: b2895 and b3924 and b4238 and b4237
Cytidine triphosphate + 2 Flavodoxin reduced + 2 Hydrogen ion => dCTP + 2 flavodoxin semi oxidized + Water (PMID 21988831); enzyme: b0684 and b4238
Adenosine triphosphate + 2 Flavodoxin reduced + 2 Hydrogen ion => dATP + 2 flavodoxin semi oxidized + Water (PMID 21988831); enzyme: b0684 and b4238
2 Flavodoxin reduced + Guanosine triphosphate + 2 Hydrogen ion => dGTP + 2 flavodoxin semi oxidized + Water (PMID 21988831); enzyme: b0684 and b4238
2 Flavodoxin reduced + 2 Hydrogen ion + Uridine triphosphate => Deoxyuridine triphosphate + 2 flavodoxin semi oxidized + Water (PMID 21988831); enzyme: b0684 and b4238
Cytidine triphosphate + 2 Flavodoxin reduced + 2 Hydrogen ion => dCTP + 2 flavodoxin semi oxidized + Water (PMID 21988831); enzyme: b2895 and b4238
Adenosine triphosphate + 2 Flavodoxin reduced + 2 Hydrogen ion => dATP + 2 flavodoxin semi oxidized + Water (PMID 21988831); enzyme: b2895 and b4238
2 Flavodoxin reduced + Guanosine triphosphate + 2 Hydrogen ion => dGTP + 2 flavodoxin semi oxidized + Water (PMID 21988831); enzyme: b2895 and b4238
2 Flavodoxin reduced + 2 Hydrogen ion + Uridine triphosphate => Deoxyuridine triphosphate + 2 flavodoxin semi oxidized + Water (PMID 21988831); enzyme: b2895 and b4238
ADP + Reduced Thioredoxin => dADP + Water + Oxidized Thioredoxin (PMID 21988831); enzyme: b2234 and b2235 and b2582
Guanosine diphosphate + Reduced Thioredoxin => dGDP + Water + Oxidized Thioredoxin (PMID 21988831); enzyme: b2234 and b2235 and b2582
CDP + Reduced Thioredoxin => dCDP + Water + Oxidized Thioredoxin (PMID 21988831); enzyme: b2234 and b2235 and b2582
Reduced Thioredoxin + Uridine 5'-diphosphate => dUDP + Water + Oxidized Thioredoxin (PMID 21988831); enzyme: b2234 and b2235 and b2582
ADP + Reduced Thioredoxin => dADP + Water + Oxidized Thioredoxin (PMID 21988831); enzyme: b2234 and b2235 and b3781
Guanosine diphosphate + Reduced Thioredoxin => dGDP + Water + Oxidized Thioredoxin (PMID 21988831); enzyme: b2234 and b2235 and b3781
CDP + Reduced Thioredoxin => dCDP + Water + Oxidized Thioredoxin (PMID 21988831); enzyme: b2234 and b2235 and b3781
Reduced Thioredoxin + Uridine 5'-diphosphate => dUDP + Water + Oxidized Thioredoxin (PMID 21988831); enzyme: b2234 and b2235 and b3781
2 flavodoxin semi oxidized + NADPH => 2 Flavodoxin reduced + Hydrogen ion + NADP (PMID 21988831); enzyme: b0684 and b3924
2 flavodoxin semi oxidized + NADPH => 2 Flavodoxin reduced + Hydrogen ion + NADP (PMID 21988831); enzyme: b2895 and b3924
Adenosine triphosphate + Water + Potassium => ADP + Hydrogen ion + Potassium + Phosphate (PMID 21988831); enzyme: b0698 and b0697 and b0696
Adenosine triphosphate + Water + Potassium => ADP + Hydrogen ion + Potassium + Phosphate (PMID 21988831); enzyme: b0698 and b0697 and b0696 and b4513
Adenosine triphosphate + Water + Molybdate => ADP + Hydrogen ion + Molybdate + Phosphate (PMID 21988831); enzyme: b0763 and b0764 and b0765
Adenosine triphosphate + Water + Tungstate => ADP + Hydrogen ion + Phosphate + Tungstate (PMID 21988831); enzyme: b0763 and b0764 and b0765
Adenosine triphosphate + Water + Sulfate => ADP + Hydrogen ion + Phosphate + Sulfate (PMID 21988831); enzyme: b0763 and b0764 and b0765
Adenosine triphosphate + Water + Molybdate => ADP + Hydrogen ion + Molybdate + Phosphate (PMID 21988831); enzyme: b2422 and b2424 and b2423 and b3917
Adenosine triphosphate + Water + Sulfate => ADP + Hydrogen ion + Phosphate + Sulfate (PMID 21988831); enzyme: b2422 and b2424 and b2423 and b3917
Adenosine triphosphate + Water + Thiosulfate => ADP + Hydrogen ion + Phosphate + Thiosulfate (PMID 21988831); enzyme: b2422 and b2424 and b2423 and b3917
Adenosine triphosphate + Water + Molybdate => ADP + Hydrogen ion + Molybdate + Phosphate (PMID 21988831); enzyme: b2422 and b2425 and b2424 and b2423
Adenosine triphosphate + Water + Sulfate => ADP + Hydrogen ion + Phosphate + Sulfate (PMID 21988831); enzyme: b2422 and b2425 and b2424 and b2423